Possible Homo sapiens genes, matched automatically to the figure's text: LATS1, LATS2, YAP1, CCN2, IL17C, MTOR, PIK3CA, PIK3CB, PIK3CD, PIK3CG, PIK3R3, PIK3R4, PIK3R5, PIK3R6, PIK3R1, PIK3R2, AKT1, AKT2, AKT3

Caption: 1. Macrophage RhoA deficiency accelerates OA progression2. RhoA knockout in macrophages enhances IL-17C secretion through YAP/CCN2 pathway3. IL-17C triggers chondrocyte senescence via PI3K/AKT/mTOR signaling
Paper: Synovial macrophage rhoa protects against osteoarthritis by suppressing YAP/IL-17C mediated chondrocyte senescence. Yizhou Xu, et al. Cell Biol Toxicol. 2026 Jan 31;42(1). PMC12894126, F0
Pathway figure: Synovial macrophage rhoa protects against osteoarthritis by suppressing YAP/IL-17C mediated chondrocyte senescence
